Pathway: L-histidine biosynthesis
Organism: Salmonella choleraesuis (strain SC-B67)

Class: Amino-acid biosynthesis

Sub-pathway: L-histidine from 5-phospho-alpha-D-ribose 1-diphosphate
Step 1 of 9: ATP phosphoribosyltransferase, gene hisG (SCH_2081), UniProt Q57MS4, EC 2.4.2.17
  1-(5-phospho-beta-D-ribosyl)-ATP + diphosphate = 5-phospho-alpha-D-ribose 1-diphosphate + ATP [RHEA:18473]
  Cofactors: Mg(2+)
  Regulation: Feedback inhibited by histidine.
  Location: Cytoplasm
  Evidence for the pathway: by sequence model
Step 4 of 9: 1-(5-phosphoribosyl)-5-[(5-phosphoribosylamino)methylideneamino] imidazole-4-carboxamide isomerase, gene hisA (SCH_2086), UniProt Q57MR9, EC 5.3.1.16
  1-(5-phospho-beta-D-ribosyl)-5-[(5-phospho-beta-D-ribosylamino)methylideneamino]imidazole-4-carboxamide = 5-[(5-phospho-1-deoxy-D-ribulos-1-ylimino)methylamino]-1-(5-phospho-beta-D-ribosyl)imidazole-4-carboxamide [RHEA:15469]
  Location: Cytoplasm
  Evidence for the pathway: by sequence model
Step 5 of 9: Imidazole glycerol phosphate synthase subunit HisF, gene hisF (SCH_2087), UniProt Q57MR8, EC 4.3.2.10
  5-[(5-phospho-1-deoxy-D-ribulos-1-ylimino)methylamino]-1-(5-phospho-beta-D-ribosyl)imidazole-4-carboxamide + L-glutamine = D-erythro-1-(imidazol-4-yl)glycerol 3-phosphate + 5-amino-1-(5-phospho-beta-D-ribosyl)imidazole-4-carboxamide + L-glutamate + H(+) [RHEA:24793]
  Location: Cytoplasm
  Evidence for the pathway: by sequence model
Step 5 of 9: Imidazole glycerol phosphate synthase subunit HisH, gene hisH (SCH_2085), UniProt Q57MS0, EC 4.3.2.10, 3.5.1.2
  5-[(5-phospho-1-deoxy-D-ribulos-1-ylimino)methylamino]-1-(5-phospho-beta-D-ribosyl)imidazole-4-carboxamide + L-glutamine = D-erythro-1-(imidazol-4-yl)glycerol 3-phosphate + 5-amino-1-(5-phospho-beta-D-ribosyl)imidazole-4-carboxamide + L-glutamate + H(+) [RHEA:24793]
  L-glutamine + H2O = L-glutamate + NH4(+) [RHEA:15889]
  Location: Cytoplasm
  Evidence for the pathway: by sequence model
Step 7 of 9: Histidinol-phosphate aminotransferase, gene hisC (SCH_2083), UniProt Q57MS2, EC 2.6.1.9
  L-histidinol phosphate + 2-oxoglutarate = 3-(imidazol-4-yl)-2-oxopropyl phosphate + L-glutamate [RHEA:23744]
  Cofactors: pyridoxal 5'-phosphate
  Evidence for the pathway: by sequence model
Step 9 of 9: Histidinol dehydrogenase, gene hisD (SCH_2082), UniProt Q57MS3, EC 1.1.1.23
  L-histidinol + 2 NAD(+) + H2O = L-histidine + 2 NADH + 3 H(+) [RHEA:20641]
  Cofactors: Zn(2+)
  Function: Catalyzes the sequential NAD-dependent oxidations of L-histidinol to L-histidinaldehyde and then to L-histidine.
  Evidence for the pathway: by sequence model
